A human disease entry

[Genes]
* SMARCA2 (SWI/SNF related BAF chromatin remodeling complex subunit ATPase 2)

This disease is Blepharophimosis-impaired intellectual development syndrome.
KEGG disease H02974
Category: Congenital malformation

Blepharophimosis-impaired intellectual development syndrome (BIS) is a rare genetic syndrome characterized by epicanthal folds, blepharophimosis, and downturned nasal tip along with variable degree of intellectual disability. It has been reported that mutations in SMARCA2 cause BIS. SMARCA2 encodes a catalytic subunit of SWI/SNF chromatin remodeling complex and its mutations cause Nicolaides-Baraitser syndrome. It has been identified that BIS is associated with clustered de novo SMARCA2 variants outside the helicase domains, and phenotypically and molecularly distinct from Nicolaides-Baraitser syndrome.

[Classification]
* Human diseases in ICD-11 classification > 20 Developmental anomalies > LD90  Conditions with disorders of intellectual development as a relevant clinical feature

[Cross-references]
* ICD-11: LD90.Y
* OMIM: 619293

[References]
* Cappuccio G et al. De novo SMARCA2 variants clustered outside the helicase domain cause a new recognizable syndrome with intellectual disability and blepharophimosis distinct  from Nicolaides-Baraitser syndrome. Genet Med 22:1838-1850 (2020) doi:10.1038/s41436-020-0898-y
